HSFX1 (heat shock transcription factor family, X linked 1)
Signalling relations curated in SPIKE. Organism: Homo sapiens.

- Interacts with: ATXN1 (Y2H) [PMID 16713569, 17145710]; RBFOX1 (Y2H) [PMID 16713569]